Causal activity model. Organism: Homo sapiens.

1. N-acetyllactosaminide beta-1,3-N-acetylglucosaminyltransferase activity, enabled by B3GNT4 [PMID 14706853]

Gene products: B3GNT4

Model: B3GNT4 (HGNC:15683)